MNXR103526: RE1629

Reaction: S-adenosyl-L-homocysteine + H(+) + 4-methoxyestrone = S-adenosyl-L-methionine + 4-hydroxyestrone
Mass and charge balanced.
Compounds:
- S-adenosyl-L-homocysteine (MNXM1102167; chebi:57856), C14H20N6O5S, charge 0, SMILES NC1=NC=NC2=C1N=CN2[C@@H]1O[C@H](CSCC[C@H]([NH3+])C(=O)[O-])[C@@H](O)[C@H]1O
- H(+) (MNXM1; mnx:PROTON), H, charge 1, SMILES [H+]
- 4-methoxyestrone (MNXM729396; chebi:136972), C19H24O3, charge 0, SMILES COC1=C(O)C=CC2=C1CC[C@@H]1[C@@H]2CC[C@]2(C)C(=O)CC[C@@H]12
- S-adenosyl-L-methionine (MNXM1363767; chebi:59789), C15H23N6O5S, charge 1, SMILES C[S+](CC[C@H]([NH3+])C(=O)[O-])C[C@H]1O[C@@H](N2C=NC3=C2N=CN=C3N)[C@H](O)[C@@H]1O
- 4-hydroxyestrone (MNXM735072; biggM:CE2180), C18H22O3, charge 0, SMILES C[C@@]12CCC3C4=CC=C(O)C(O)=C4CCC3C1CCC2=O

The same reaction in each source database:
- BiGG RE1629C (RE1629): S-Adenosyl-L-homocysteine + H+ + 4-methoxyestrone = S-Adenosyl-L-methionine + 4-hydroxyestrone
- VMH RE1629C: S-Adenosyl-L-methionine + 4-hydroxyestrone => h + S-Adenosyl-L-homocysteine + 4-methoxyestrone
